Regulon: CzrA regulon
Organism: Listeria welshimeri serovar 6b str. SLCC5334
Source: RegPrecise 3
Regulator type: Transcription factor
Regulation mode: repressor
Size: 4 genes in 1 operons
Method: comparative genomics reconstruction; positions are relative to the first gene's start codon
Biological process: Zinc resistance; Nickel resistance; Copper resistance; Cobalt resistance; Cadmium resistance
Effector: Zinc ion, (Zn2+); Silver ion, (Ag+); Nickel ion, (Ni2+); Copper ion, (Cu2+); Cobalt ion, (Co2+); Cadmium, ion (Cd2+)
Regulator family: ArsR
Regulator locus tag: lwe2441
Regulog: CzrA - Listeriaceae

Regulated operons:
Operon czrA-lwe2440-czcD-csbA
  Site: CATATGAGTATATGAACATATA at -43 (score 6.8)
  czrA (lwe2441): Transcriptional repressor of multiple metal-sensing, ArsR family
  lwe2440: Hypothetical protein
  czcD (lwe2439): Cation efflux transporter
  csbA (lwe2438): Hypothetical protein
